Organism: Homo sapiens

Regulation collected from pathway and interaction resources:
AR (Androgen receptor) induces transcription of [this gene product] [TRRUST, DoRothEA confidence D; PMID 20501646]
E2F4 (Transcription factor E2F4) regulates transcription of [this gene product] [HTRIdb; PMID 17531812]
hsa-miR-203a-5p targets the mRNA of [this gene product] [miRTarBase; PMID 32760222]

Intercellular roles and location: intracellular

Target: USP26
Identifier: Q9BXU7
Protein name: Ubiquitin carboxyl-terminal hydrolase 26